MNXR145073: glutamate synthase (F420)

Reaction: oxidized coenzyme F420-2 + 2 L-glutamate = 2-oxoglutarate + L-glutamine + Coenzyme ferredoxin 420-2 (reduced)
Not balanced or not checked.

The same reaction in each source database:
- ModelSEED rxn10535 (glutamate synthase (F420); GLUS(F420)): 2-Oxoglutarate + L-Glutamine + coenzyme ferredoxin 420-2 (reduced) = 2 L-Glutamate + coenzyme ferredoxin 420-2 (oxidized)
